MNXR169382: GTP 3',8-cyclase

Reaction: (8S)-3',8-cyclo-7,8-dihydroguanosine 5'-triphosphate (MNXM1100966) + 5'-deoxyadenosine (MNXM1103313) + A (MNXM35) + L-methionine (MNXM738804) = GTP (MNXM1103553) + AH2 (MNXM1105763) + S-adenosyl-L-methionine (MNXM1363767)
Not balanced or not checked.
EC numbers: 4.1.99.22 (GTP 3',8-cyclase)

The same reaction in each source database:
- Rhea 49576: GTP + AH2 + S-adenosyl-L-methionine = (8S)-3',8-cyclo-7,8-dihydroguanosine 5'-triphosphate + 5'-deoxyadenosine + L-methionine + A + H(+)
